USP15
Organism: Homo sapiens

Complexes listed under this subunit:
1. USP15 x2 [PDB; PDB:3lmn, PDB:4a3o, PDB:6cpm, PDB:6gh9, PDB:6crn, PDB:7r2g, PDB:6dj9, PDB:3pv1]